MNXR107002: cholesterol,NADPH:oxygen oxidoreductase (5beta,6beta-epoxidizing)

Reaction: H(+) (MNXM1) + cholesterol (MNXM726122) + O2 (MNXM735438) + NADPH (MNXM738702) = 5,6beta-epoxy-5beta-cholestan-3beta-ol (MNXM3504) + NADP(+) (MNXM5) + H2O (WATER)
Mass and charge balanced.
Compounds:
- H(+) (MNXM1; mnx:PROTON), H, charge 1, SMILES [H+]
- cholesterol (MNXM726122; chebi:16113), C27H46O, charge 0, SMILES CC(C)CCC[C@@H](C)[C@H]1CC[C@H]2[C@@H]3CC=C4C[C@@H](O)CC[C@]4(C)[C@H]3CC[C@]12C
- O2 (MNXM735438; chebi:15379), O2, charge 0, SMILES O=O
- NADPH (MNXM738702; chebi:57783), C21H26N7O17P3, charge -4, SMILES NC(=O)C1=CN([C@@H]2O[C@H](COP(=O)([O-])OP(=O)([O-])OC[C@H]3O[C@@H](N4C=NC5=C4N=CN=C5N)[C@H](OP(=O)([O-])[O-])[C@@H]3O)[C@@H](O)[C@H]2O)C=CC1
- 5,6beta-epoxy-5beta-cholestan-3beta-ol (MNXM3504; chebi:28164), C27H46O2, charge 0, SMILES CC(C)CCC[C@@H](C)[C@H]1CC[C@H]2[C@@H]3C[C@H]4O[C@]45C[C@@H](O)CC[C@]5(C)[C@H]3CC[C@]12C
- NADP(+) (MNXM5; chebi:58349), C21H25N7O17P3, charge -3, SMILES NC(=O)C1=CC=C[N+]([C@@H]2O[C@H](COP(=O)([O-])OP(=O)([O-])OC[C@H]3O[C@@H](N4C=NC5=C4N=CN=C5N)[C@H](OP(=O)([O-])[O-])[C@@H]3O)[C@@H](O)[C@H]2O)=C1
- H2O (WATER; mnx:WATER), H2O, charge 0, SMILES [H]O[H]
EC numbers: 1.14.13.-

The same reaction in each source database:
- KEGG R01453 (cholesterol,NADPH:oxygen oxidoreductase (5beta,6beta-epoxidizing)): Cholesterol + Oxygen + NADPH + H+ <=> Cholesterol-5beta,6beta-epoxide + NADP+ + H2O
- ModelSEED rxn01060 (cholesterol,NADPH:oxygen oxidoreductase (5beta,6beta-epoxidizing); R01453): NADPH + O2 + H+ + Cholesterol = H2O + NADP + Cholesterol-5beta,6beta-epoxide
